# Tetraacyldisaccharide 4'-kinase (gene LPXK, UniProt A6L0S5, HMDBP13719); also called Lipid A 4'-kinase

Organism: Phocaeicola vulgatus ATCC 8482
EC: 2.7.1.130
Specific function: Transfers the gamma-phosphate of ATP to the 4'-position of a tetraacyldisaccharide 1-phosphate intermediate (termed DS-1-P) to form tetraacyldisaccharide 1,4'-bis-phosphate (lipid IVA).
Domains: LpxK (PF02606)

## Associated metabolites
Lipid IVA

## Pathways
lipid IV(A) biosynthesis; Lipopolysaccharide biosynthesis (map00540)

## Gene Ontology
Biological process: lipid A biosynthetic process
Molecular function: ATP binding; tetraacyldisaccharide 4'-kinase activity

## References
PMID 17579514